Dimethylallyl diphosphate biosynthesis in Yersinia enterocolitica serotype O:8 / biotype 1B (strain NCTC 13174 / 8081)

Class: Isoprenoid biosynthesis

Sub-pathway: dimethylallyl diphosphate from (2E)-4-hydroxy-3-methylbutenyl diphosphate
Step 1 of 1: 4-hydroxy-3-methylbut-2-enyl diphosphate reductase, gene ispH (YE0619), UniProt A1JJE4, EC 1.17.7.4
  isopentenyl diphosphate + 2 oxidized [2Fe-2S]-[ferredoxin] + H2O = (2E)-4-hydroxy-3-methylbut-2-enyl diphosphate + 2 reduced [2Fe-2S]-[ferredoxin] + 2 H(+) [RHEA:24488]
  dimethylallyl diphosphate + 2 oxidized [2Fe-2S]-[ferredoxin] + H2O = (2E)-4-hydroxy-3-methylbut-2-enyl diphosphate + 2 reduced [2Fe-2S]-[ferredoxin] + 2 H(+) [RHEA:24825]
  Cofactors: [4Fe-4S] cluster
  Evidence for the pathway: by sequence model
